Pathway figure: Dysregulated AmyloidB (AB) Clearance in Alzheimer’s Disease (AD)
Paper: Vascular Dysfunction in Alzheimer’s Disease: A Prelude to the Pathological Process or a Consequence of It?. Karan Govindpani, et al. J Clin Med. 2019 May;8(5):651. PMC6571853, F1

Caption: Dysregulated Amyloid-β (Aβ) Clearance in Alzheimer’s Disease (AD). The vasculature is the site of a complex amyloid-β clearance system. Pathological Aβ species, including Aβ1-40 and Aβ1-42, are generated by the cleavage of the amyloid precursor protein (APP) by the enzyme β-secretase and the subsequent cleavage of the soluble amyloid precursor protein-α (sAPPα) product by γ-secretase. Aβ binds to low density lipoprotein receptor-related protein-1 (LRP1) on the abluminal membranes of vascular cells and LRP1 mediates the internalization of the peptide by an endocytotic pathway, thus aiding in Aβ clearance and removal from the brain. The receptor for advanced glycation endproducts (RAGE), on the other hand, is involved in the transport of free Aβ from the systemic circulation into the brain. In AD, Aβ clearance mechanisms are impaired, potentially at an early stage. This includes the downregulation of LRP1 and the upregulation of RAGE in AD microvessels. Reduced Aβ clearance may contribute to Aβ deposition as parenchymal senile plaques or vascular deposits. Vascular Aβ deposition may progress to the development of cerebral amyloid angiopathy (CAA) in capillaries as well as in the smooth muscle layers of arterioles. Aβ peptides exert toxic effects on vascular cells, contribute to the dysregulation of vascular tone, induce vascular inflammation and contribute to the weakening of the blood-brain barrier. Thus, excess Aβ is involved in several mechanisms of vascular dysfunction in AD, which can also have serious consequences for disease risk and progression.
